MNXR165705: alpha-N-acetylgalactosaminidase

Reaction: N-acetyl-D-galactosamine (MNXM1105933) + an alpha-L-fucosyl-(1->2)-beta-D-galactosyl derivative (MNXM732225) = an N-acetyl-alpha-D-galactosaminyl-(1->3)-[alpha-L-fucosyl-(1->2)]-beta-D-galactosyl derivative (MNXM7402) + H2O (WATER)
Not balanced or not checked.
Compounds:
- N-acetyl-D-galactosamine (MNXM1105933; chebi:28037), C8H15NO6, charge 0, SMILES CC(=O)N[C@H]1C(O)O[C@H](CO)[C@H](O)[C@@H]1O
- an alpha-L-fucosyl-(1->2)-beta-D-galactosyl derivative (MNXM732225; chebi:140327), C12H21O10*, charge 0, SMILES [*]O[C@@H]1O[C@H](CO)[C@H](O)[C@H](O)[C@H]1O[C@@H]1O[C@@H](C)[C@@H](O)[C@@H](O)[C@@H]1O
- an N-acetyl-alpha-D-galactosaminyl-(1->3)-[alpha-L-fucosyl-(1->2)]-beta-D-galactosyl derivative (MNXM7402; chebi:140559), C20H34NO15*, charge 0, SMILES [*]O[C@@H]1O[C@H](CO)[C@H](O)[C@H](O[C@H]2O[C@H](CO)[C@H](O)[C@H](O)[C@H]2NC(C)=O)[C@H]1O[C@@H]1O[C@@H](C)[C@@H](O)[C@@H](O)[C@@H]1O
- H2O (WATER; mnx:WATER), H2O, charge 0, SMILES [H]O[H]
EC numbers: 3.2.1.49 (alpha-N-acetylgalactosaminidase)

The same reaction in each source database:
- Rhea 15085: an N-acetyl-alpha-D-galactosaminyl-(1->3)-[alpha-L-fucosyl-(1->2)]-beta-D-galactosyl derivative + H2O = an alpha-L-fucosyl-(1->2)-beta-D-galactosyl derivative + N-acetyl-D-galactosamine
